Reaction: Phosphatidylinositol-3,4,5-trisphosphate (MNXM726370) + H2O (WATER) = 1-Phosphatidyl-1D-myo-inositol 3,4-bisphosphate (MNXM732421) + phosphate (MNXM9)
Mass and charge balanced.
Compounds:
- Phosphatidylinositol-3,4,5-trisphosphate (MNXM726370; seedM:cpd12802), C11H13O22P4*2, charge -7, SMILES [*]C(=O)OC[C@H](COP(=O)([O-])O[C@H]1[C@H](O)[C@@H](OP(=O)([O-])[O-])[C@H](OP(=O)([O-])[O-])[C@@H](OP(=O)([O-])[O-])[C@H]1O)OC([*])=O
- H2O (WATER; mnx:WATER), H2O, charge 0, SMILES [H]O[H]
- 1-Phosphatidyl-1D-myo-inositol 3,4-bisphosphate (MNXM732421; seedM:cpd13383), C11H14O19P3*2, charge -5, SMILES [*]C(=O)OC[C@H](COP(=O)([O-])O[C@H]1[C@H](O)[C@@H](O)[C@H](OP(=O)([O-])[O-])[C@@H](OP(=O)([O-])[O-])[C@H]1O)OC([*])=O
- phosphate (MNXM9; chebi:43474), HO4P, charge -2, SMILES [H]OP(=O)([O-])[O-]

The same reaction in each source database:
- ModelSEED: H2O + Phosphatidylinositol-3,4,5-trisphosphate = Phosphate + 1-Phosphatidyl-1D-myo-inositol 3,4-bisphosphate

Names: 1-phosphatidyl-1D-myo-inositol-3,4,5-trisphosphate 5-phosphohydrolase; R09827; phosphatidylinositol-3,4,5-trisphosphate 5-phosphatase
EC numbers: 3.1.3.86 (phosphatidylinositol-3,4,5-trisphosphate 5-phosphatase)
Source identifiers: ModelSEED rxn16668
MetaNetX MNXR173846
